Organism: Mus musculus
Source: CORUM 5.0

Subunits:
Smad2
Smad3
Smad4

Complex: Smad4-Smad2-Smad3 complex